Organism: Homo sapiens

Steps:

Reaction 1: Defective IKBKB (IKK2) does not form a complex with IKBKA and IKBKG
Failed reaction: it does not take place, and no products form. Normal inputs: CHUK + IKBKG + IKBKB Q432Pfs*62
Location: cytosol
I kappa B kinase B (IKBKB or IKK beta) is the catalytic subunit of the IKK complex, which also contains kinase IKK1 (IKBKA/IKKalpha) and a regulatory subunit NEMO (IKBKG/IKKgamma). The IKK complex phosphorylates inhibitors of NFkB (IkB) in response to multiple stimuli. The phosphorylation of the IkB proteins triggers their polyubiquitination and subsequent degradation by the 26S proteasome. Free NFkB dimer translocates to the nucleus where it regulates the expression of target genes. Defects in NFkB signaling can affect both innate and adaptive immune-receptor pathways.
Homozygous duplication c.1292dupG in exon 13 of the IKBKB gene results in loss of expression of IKBKB (IKK beta). This mutation was identified in several patients diagnosed with severe combined immunodeficiency (SCID), a rare, potentially fatal, inherited disorderss associated with lack of mature B- and T-lymphocytes (Pannicke U et al. 2013). Patient-derived fibroblasts showed impaired NFkB-mediated responses upon stimulation with toll like receptor (TLR) ligands such as flagellin and lipopolysaccharide (LPS). Degradation of IkB alpha was absent upon TLR5 stimulation by flagellin. In addition, IL6 production was reduced in response to flagellin or lipopolysaccharide (which is specifically recognized by TLR4) (Pannicke U et al. 2013). Patient-derived B cells produced no immunoglobulins upon stimulation with TLR9 antagonist CpG (Pannicke U et al. 2013).
Where:
  IKBKB Q432Pfs*62: with Replacement of residues 432 to 493
PMID: 24369075

Members (3): CHUK, IKBKB, IKBKG

These steps make up the pathway: IKBKB deficiency causes SCID
Reactome R-HSA-5602636

Part of: Defects in Toll-like Receptor Cascades

Four patients with early-onset, life-threatening microbial infections and failure to thrive were found to carry a homozygous duplication c.1292dupG in exon 13 of IKBKB gene that results in a lack of expression of IKBKB (Pannicke U et al. 2013). IKBKB deficiency is associated with severe combined immunodeficiency (SCID), a health condition characterized by low levels of immunoglobulins (hypogammaglobulinemia). Further phenotype assessment revealed that patients peripheral-blood B cells and T cells had normal counts but were almost exclusively of naive phenotype. Regulatory T cells and gamma delta T cells were absent.
PMID: 24369075